MNXR189307: HMR 2391

Reaction: (2E,7Z,10Z,13Z,16Z)-docosapentaenoyl-CoA + H(+) + NADPH = (7Z,10Z,13Z,16Z)-docosatetraenoyl-CoA + NADP(+)
Mass and charge balanced.
Compounds:
- (2E,7Z,10Z,13Z,16Z)-docosapentaenoyl-CoA (MNXM1103977; chebi:76416), C43H64N7O17P3S, charge -4, SMILES CCCCC/C=C\C/C=C\C/C=C\C/C=C\CCC/C=C/C(=O)SCCNC(=O)CCNC(=O)[C@H](O)C(C)(C)COP(=O)([O-])OP(=O)([O-])OC[C@H]1O[C@@H](N2C=NC3=C2N=CN=C3N)[C@H](O)[C@@H]1OP(=O)([O-])[O-]
- H(+) (MNXM1; mnx:PROTON), H, charge 1, SMILES [H+]
- NADPH (MNXM738702; chebi:57783), C21H26N7O17P3, charge -4, SMILES NC(=O)C1=CN([C@@H]2O[C@H](COP(=O)([O-])OP(=O)([O-])OC[C@H]3O[C@@H](N4C=NC5=C4N=CN=C5N)[C@H](OP(=O)([O-])[O-])[C@@H]3O)[C@@H](O)[C@H]2O)C=CC1
- (7Z,10Z,13Z,16Z)-docosatetraenoyl-CoA (MNXM1104760; chebi:73856), C43H66N7O17P3S, charge -4, SMILES CCCCC/C=C\C/C=C\C/C=C\C/C=C\CCCCCC(=O)SCCNC(=O)CCNC(=O)[C@H](O)C(C)(C)COP(=O)([O-])OP(=O)([O-])OC[C@H]1O[C@@H](N2C=NC3=C2N=CN=C3N)[C@H](O)[C@@H]1OP(=O)([O-])[O-]
- NADP(+) (MNXM5; chebi:58349), C21H25N7O17P3, charge -3, SMILES NC(=O)C1=CC=C[N+]([C@@H]2O[C@H](COP(=O)([O-])OP(=O)([O-])OC[C@H]3O[C@@H](N4C=NC5=C4N=CN=C5N)[C@H](OP(=O)([O-])[O-])[C@@H]3O)[C@@H](O)[C@H]2O)=C1
EC numbers: 1.3.1.93 (very-long-chain enoyl-CoA reductase)

The same reaction in each source database:
- BiGG HMR_2391 (HMR 2391): Nicotinamide adenine dinucleotide phosphate + Adrenyl coenzyme A = H+ + Nicotinamide adenine dinucleotide phosphate - reduced + 2E,7Z,10Z,13Z,16Z-docosapentaenoyl-CoA
- MetaCyc RXN-16114: adrenoyl-CoA + NADP+ <= (2E,7Z,10Z,13Z,16Z)-docosa-2,7,10,13,16-pentaenoyl-CoA + NADPH + H+
- Rhea 39331: (2E,7Z,10Z,13Z,16Z)-docosapentaenoyl-CoA + NADPH + H(+) = (7Z,10Z,13Z,16Z)-docosatetraenoyl-CoA + NADP(+)
- ModelSEED rxn41107: NADP + (7Z,10Z,13Z,16Z)-Docosatetraenoyl-CoA = NADPH + H+ + (2E,7Z,10Z,13Z,16Z)-docosa-2,7,10,13,16-pentaenoyl-CoA
- VMH HMR_2391: h + Nicotinamide adenine dinucleotide phosphate - reduced + 2E,7Z,10Z,13Z,16Z-docosapentaenoyl-CoA => Nicotinamide adenine dinucleotide phosphate + adrenyl coenzyme A
